KIRREL3
Organism: Homo sapiens
Protein name: Kin of IRRE-like protein 3

Ligands in cell-cell communication lists:
1. CD33 (Myeloid cell surface antigen CD33): listed by Cellinker (via LIANA)